Organism: Verminephrobacter eiseniae (strain EF01-2)

Sub-pathway: (R)-pantoate from 3-methyl-2-oxobutanoate
Step 1 of 2: 3-methyl-2-oxobutanoate hydroxymethyltransferase, gene panB (Veis_0028), UniProt A1WDW4, EC 2.1.2.11
  (6R)-5,10-methylene-5,6,7,8-tetrahydrofolate + 3-methyl-2-oxobutanoate + H2O = 2-dehydropantoate + (6S)-5,6,7,8-tetrahydrofolate [RHEA:11824]
  Cofactors: Mg(2+)
  Location: Cytoplasm
  Evidence for the pathway: by sequence model

Sub-pathway: (R)-pantothenate from (R)-pantoate and beta-alanine
Step 1 of 1: Pantothenate synthetase, gene panC (Veis_0029), UniProt A1WDW5, EC 6.3.2.1
  (R)-pantoate + beta-alanine + ATP = (R)-pantothenate + AMP + diphosphate + H(+) [RHEA:10912]
  Location: Cytoplasm
  Function: Catalyzes the condensation of pantoate with beta-alanine in an ATP-dependent reaction via a pantoyl-adenylate intermediate.
  Evidence for the pathway: by sequence model

Pathway: (R)-pantothenate biosynthesis (cofactor biosynthesis) in Verminephrobacter eiseniae (strain EF01-2).
